ATP + Pyruvic acid + CO2 + H2O = ADP + Oxaloacetic acid + Orthophosphate ( Citrate cycle )

Organism: Homo sapiens
Source: INOH (Pathway Commons 12) MI0035355

Steps:

(1) Ligation
Inputs: ATP + H2O + Pyruvic acid + CO2
Outputs: Oxaloacetic acid + ADP + Orthophosphate
Reversible.
Takes place in: cell
Enzyme or catalyst: PC
Follows, from another pathway: GTP + Oxaloacetic acid = GDP + Phosphoenol-pyruvic acid + CO2 ( Citrate cycle ); ATP + CoA + Citric acid = ADP + Acetyl-CoA + Oxaloacetic acid + Orthophosphate ( Citrate cycle ); NAD+ + (S)-Malic acid = NADH + Oxaloacetic acid ( Citrate cycle )

Genes (1): PC